Regulon: RSc1790 regulon
Species: Ralstonia solanacearum GMI1000
Database: RegPrecise 3
Biological process: Sugar utilization
Regulator family: LacI
Regulator locus tag: RS04189
Regulog: RSc1790 - Ralstonia
Regulator type: Transcription factor
Regulation mode: repressor
Size: 6 genes in 1 operons
Method: comparative genomics reconstruction; positions are relative to the first gene's start codon

Regulated operons:
- RSc1790-RSc1791-RSc1792-RSc1793-RSc1794-RSc1795. Site: CGATGTAAACGTTTACAAGC at -38 (score 6.1). Genes: RSc1790 (RS04189): Predicted sugar utilization transcriptional regulator, LacI family; RSc1791 (RS04190): Predicted sugar ABC transporter, substrate-binding protein; RSc1792 (RS04191): Predicted sugar ABC transporter, permease protein 1; RSc1793 (RS04192): Predicted sugar ABC transporter, permease protein 2; RSc1794 (RS04193): Predicted sugar ABC transporter, ATP-binding protein; RSc1795 (RS04195): 3',5'-cyclic-nucleotide phosphodiesterase (EC 3.1.4.17).
